(3R,6R)-1,3,4,6-tetrachlorocyclohexa-1,4-diene = 1,2,4-trichlorobenzene + chloride + H(+)
Rhea reaction RHEA:56616

Left side:
- (3R,6R)-1,3,4,6-tetrachlorocyclohexa-1,4-diene: CHEBI:18904; formula C6H4Cl4, charge 0; SMILES ClC1=C[C@@H](Cl)C(Cl)=C[C@H]1Cl
Right side:
- 1,2,4-trichlorobenzene: CHEBI:28222; formula C6H3Cl3, charge 0; SMILES Clc1ccc(Cl)c(Cl)c1
- chloride: CHEBI:17996; formula Cl, charge -1; SMILES [Cl-]
- H(+) [hydron]: CHEBI:15378; formula H, charge 1; SMILES [H+]
Reaction SMILES (left to right): ClC1=C[C@@H](Cl)C(Cl)=C[C@H]1Cl>>ClC1=CC(Cl)=C(Cl)C=C1.[Cl-].[H+]
Status: approved, chemically balanced.
Cross-references: MetaCyc LINABSPON-RXN; KEGG R05483
Comment: This reaction can occur spontaneously.

Literature: PMID:11099497, PMID:21992990
